Calcium-dependent antibiotic biosynthesis: steps and enzymes across species

Class: Antibiotic biosynthesis. Curated in 1 organisms.

Members:
- L-asparagine oxygenase (EC 1.14.11.39), 1 protein: L-asparagine + 2-oxoglutarate + O2 = (2S,3S)-3-hydroxyasparagine + succinate + CO2
- 3-hydroxyasparagine phosphotransferase (EC 2.7.1.-), 1 protein
